# ppaC

Organism: Bacillus subtilis 168
Source: DBTBS 4.1

Genes
Genes Synonyms Direction Genome position Function COG ID
ppaC yybQ + 4168204..4169133 COG1227C

Operon evidence: Northern blotting; upstream and downstream gene are on the opposite strand
Reference: BSORF

Promoters

No Data

Terminator

Terminator sequence Absolute position Position from stop codon Free energy [kcal/mol] Downstream of
AAAAAGCATCCCGCGTCGGGATGCTTTTTCTTATTCACC
     >>>>>>>>   <<<<<<<<
4169141..4169159
8..26
-14.8
ppaC
